Organism: Mus musculus

Ligands in cell-cell communication lists:
1. Il16 (Pro-interleukin-16): listed by OmniPath ligrecextra; PMID 10479680
2. Lin7c (Protein lin-7 homolog C): listed by OmniPath ligrecextra; PMID 32196115

Receptor: Q8R434